Reaction catalysed:
- Exonucleolytic cleavage to nucleoside 3'-phosphates

This is EC 3.1.14.1, yeast ribonuclease.
Class: Hydrolases (EC 3.-.-.-) > Acting on ester bonds (EC 3.1.-.-) > Exoribonucleases producing 3'-phosphomonoesters (EC 3.1.14.-)
Comments:
- Similar enzyme: RNase U4.
